# Acsbg2, acyl-CoA synthetase bubblegum family member 2 (Mus musculus)

Lipid-related gene in the LIPID MAPS Proteome Database (LMP004483). Gene ID 328845. UniProt Q2XU92.

Synonyms: Bgr
Alternate names: long-chain-fatty-acid--CoA ligase ACSBG2; bubblegum-related protein
Map Location: 17 D 17
EC Number: 6.2.1.3
Catalytic Activity: ATP + a long-chain fatty acid + CoA = AMP + diphosphate + an acyl-CoA.
Function: Mediates activation of long-chain fatty acids for both synthesis of cellular lipids, and degradation via beta-oxidation. Able to activate long-chain fatty acids. Also able to activate very long-chain fatty acids; however, the relevance of such activity is unclear in vivo. Has increased ability to activate oleic and linoleic acid. May play a role in spermatogenesis (By similarity). {ECO:0000250}.
Similarity: Belongs to the ATP-dependent AMP-binding enzyme family. Bubblegum subfamily. {ECO:0000305}.
Subcellular Location: Cytoplasm. Membrane; Peripheral membrane protein.
Tissue Specificity: Testis- and brainstem-specific. Expressed in pubertal and adult testis. Enriched in germ cells and Sertoli cells while present at a lower level in Leydig cells. Present in testicular Sertoli cells and large motoneurons in the medulla oblongata and cervical spinal cord (at protein level). {ECO:0000269 PubMed:16371355, ECO:0000269 PubMed:16762313}.
KEGG pathways: Adipocytokine signaling pathway; PPAR signaling pathway
GO function: acyl-CoA hydrolase activity (IEA); ATP binding (IEA); long-chain fatty acid-CoA ligase activity (IDA)
GO process: cell differentiation (IEA); fatty acid beta-oxidation (IC); fatty acid metabolic process (IDA); long-chain fatty acid metabolic process (IDA); multicellular organismal development (IEA); spermatogenesis (IEA)
GO component: cytoplasm (IDA); cytosol (IDA); membrane (IEA); mitochondrion (IEA)
Domains: AMP-binding, conserved site; AMP-dependent synthetase/ligase